YPS6 (SGD:S000001478)
Organism: Saccharomyces cerevisiae S288C
Type: Gene Ontology causal activity model

Annotated activities:
- YPS6 has aspartic-type endopeptidase activity [sequence similarity: PMID 10191273]
- YPS6 acts in fungal-type cell wall organization [genetic interaction: PMID 16087741]
Other statements:
- YPS6 (located in fungal-type cell wall) [direct assay: PMID 10383953]